B series fagopyritols biosynthesis

Source: MetaCyc pathway diagram

Processes:
1. 1D-chiro-inositol + UDP-α-D-galactose => H+ + UDP + fagopyritol B1
   catalysed by: galactinol synthase / fagopyritol synthase (needs or is activated by Mn2+); fagopyranosyl synthase / galactinol synthase
2. a galactoside + fagopyritol B1 => fagopyritol B2
3. fagopyritol B2 + a galactoside => fagopyritol B3

Identifier: PWY-5379
